# Cardiolipin synthase (CRD1, YDL142C, UniProt Q07560); also called CLS (part 2 of 13)

Organism: Saccharomyces cerevisiae S288C

## Metabolites
CL(10:0/12:0/22:1(9Z)/28:0); CL(10:0/12:0/22:1(9Z)/28:1(11Z)); CL(10:0/12:0/22:1(9Z)/28:1(9Z)); CL(10:0/12:0/23:1(11Z)/23:1(11Z)); CL(10:0/12:0/23:1(11Z)/23:1(9Z)); CL(10:0/12:0/23:1(11Z)/25:0); CL(10:0/12:0/23:1(11Z)/25:1(11Z)); CL(10:0/12:0/23:1(11Z)/25:1(9Z)); CL(10:0/12:0/23:1(11Z)/27:0); CL(10:0/12:0/23:1(11Z)/27:1(11Z)); CL(10:0/12:0/23:1(11Z)/27:1(9Z)); CL(10:0/12:0/23:1(9Z)/23:1(11Z)); CL(10:0/12:0/23:1(9Z)/23:1(9Z)); CL(10:0/12:0/23:1(9Z)/25:0); CL(10:0/12:0/23:1(9Z)/25:1(11Z)); CL(10:0/12:0/23:1(9Z)/25:1(9Z)); CL(10:0/12:0/23:1(9Z)/27:0); CL(10:0/12:0/23:1(9Z)/27:1(11Z)); CL(10:0/12:0/23:1(9Z)/27:1(9Z)); CL(10:0/12:0/24:0/24:0); CL(10:0/12:0/24:0/26:0); CL(10:0/12:0/24:0/26:1(11Z)); CL(10:0/12:0/24:0/26:1(9Z)); CL(10:0/12:0/24:1(11Z)/24:0); CL(10:0/12:0/24:1(11Z)/24:1(11Z)); CL(10:0/12:0/24:1(11Z)/24:1(9Z)); CL(10:0/12:0/24:1(11Z)/26:0); CL(10:0/12:0/24:1(11Z)/26:1(11Z)); CL(10:0/12:0/24:1(11Z)/26:1(9Z)); CL(10:0/12:0/24:1(9Z)/24:0); CL(10:0/12:0/24:1(9Z)/24:1(11Z)); CL(10:0/12:0/24:1(9Z)/24:1(9Z)); CL(10:0/12:0/24:1(9Z)/26:0); CL(10:0/12:0/24:1(9Z)/26:1(11Z)); CL(10:0/12:0/24:1(9Z)/26:1(9Z)); CL(10:0/12:0/25:0/25:0); CL(10:0/12:0/25:0/25:1(11Z)); CL(10:0/12:0/25:0/25:1(9Z)); CL(10:0/12:0/25:1(11Z)/25:1(11Z)); CL(10:0/12:0/25:1(11Z)/25:1(9Z)); CL(10:0/12:0/25:1(9Z)/25:1(11Z)); CL(10:0/12:0/25:1(9Z)/25:1(9Z)); CL(10:0/14:0/14:0/20:0); CL(10:0/14:0/14:0/22:0); CL(10:0/14:0/14:0/22:1(11Z)); CL(10:0/14:0/14:0/22:1(9Z)); CL(10:0/14:0/14:0/24:0); CL(10:0/14:0/14:0/24:1(11Z)); CL(10:0/14:0/14:0/24:1(9Z)); CL(10:0/14:0/14:0/26:0); CL(10:0/14:0/14:0/26:1(11Z)); CL(10:0/14:0/14:0/26:1(9Z)); CL(10:0/14:0/14:0/28:0); CL(10:0/14:0/14:0/28:1(11Z)); CL(10:0/14:0/14:0/28:1(9Z)); CL(10:0/14:0/14:0/30:0); CL(10:0/14:0/14:1(11Z)/22:0); CL(10:0/14:0/14:1(11Z)/22:1(11Z)); CL(10:0/14:0/14:1(11Z)/22:1(9Z)); CL(10:0/14:0/14:1(11Z)/24:0); CL(10:0/14:0/14:1(11Z)/24:1(11Z)); CL(10:0/14:0/14:1(11Z)/24:1(9Z)); CL(10:0/14:0/14:1(11Z)/26:0); CL(10:0/14:0/14:1(11Z)/26:1(11Z)); CL(10:0/14:0/14:1(11Z)/26:1(9Z)); CL(10:0/14:0/14:1(11Z)/28:0); CL(10:0/14:0/14:1(11Z)/28:1(11Z)); CL(10:0/14:0/14:1(11Z)/28:1(9Z)); CL(10:0/14:0/14:1(11Z)/30:0); CL(10:0/14:0/14:1(9Z)/22:0); CL(10:0/14:0/14:1(9Z)/22:1(11Z)); CL(10:0/14:0/14:1(9Z)/22:1(9Z)); CL(10:0/14:0/14:1(9Z)/24:0); CL(10:0/14:0/14:1(9Z)/24:1(11Z)); CL(10:0/14:0/14:1(9Z)/24:1(9Z)); CL(10:0/14:0/14:1(9Z)/26:0); CL(10:0/14:0/14:1(9Z)/26:1(11Z)); CL(10:0/14:0/14:1(9Z)/26:1(9Z)); CL(10:0/14:0/14:1(9Z)/28:0); CL(10:0/14:0/14:1(9Z)/28:1(11Z)); CL(10:0/14:0/14:1(9Z)/28:1(9Z)); CL(10:0/14:0/14:1(9Z)/30:0); CL(10:0/14:0/15:0/23:1(11Z)); CL(10:0/14:0/15:0/23:1(9Z)); CL(10:0/14:0/15:0/25:0); CL(10:0/14:0/15:0/25:1(11Z)); CL(10:0/14:0/15:0/25:1(9Z)); CL(10:0/14:0/15:0/27:0); CL(10:0/14:0/15:0/27:1(11Z)); CL(10:0/14:0/15:0/27:1(9Z)); CL(10:0/14:0/15:0/29:0); CL(10:0/14:0/15:1(11Z)/23:1(11Z)); CL(10:0/14:0/15:1(11Z)/23:1(9Z)); CL(10:0/14:0/15:1(11Z)/25:0); CL(10:0/14:0/15:1(11Z)/25:1(11Z)); CL(10:0/14:0/15:1(11Z)/25:1(9Z)); CL(10:0/14:0/15:1(11Z)/27:0); CL(10:0/14:0/15:1(11Z)/27:1(11Z)); CL(10:0/14:0/15:1(11Z)/27:1(9Z)); CL(10:0/14:0/15:1(11Z)/29:0); CL(10:0/14:0/15:1(9Z)/23:1(11Z)); CL(10:0/14:0/15:1(9Z)/23:1(9Z)); CL(10:0/14:0/15:1(9Z)/25:0); CL(10:0/14:0/15:1(9Z)/25:1(11Z)); CL(10:0/14:0/15:1(9Z)/25:1(9Z)); CL(10:0/14:0/15:1(9Z)/27:0); CL(10:0/14:0/15:1(9Z)/27:1(11Z)); CL(10:0/14:0/15:1(9Z)/27:1(9Z)); CL(10:0/14:0/15:1(9Z)/29:0); CL(10:0/14:0/16:0/18:0); CL(10:0/14:0/16:0/20:0); CL(10:0/14:0/16:0/20:1(11Z)); CL(10:0/14:0/16:0/20:1(13Z)); CL(10:0/14:0/16:0/22:0); CL(10:0/14:0/16:0/22:1(11Z)); CL(10:0/14:0/16:0/22:1(9Z)); CL(10:0/14:0/16:0/24:0); CL(10:0/14:0/16:0/24:1(11Z)); CL(10:0/14:0/16:0/24:1(9Z)); CL(10:0/14:0/16:0/26:0); CL(10:0/14:0/16:0/26:1(11Z)); CL(10:0/14:0/16:0/26:1(9Z)); CL(10:0/14:0/16:0/28:0); CL(10:0/14:0/16:0/28:1(11Z)); CL(10:0/14:0/16:0/28:1(9Z)); CL(10:0/14:0/16:0/30:0); CL(10:0/14:0/16:1(11Z)/20:0); CL(10:0/14:0/16:1(11Z)/20:1(11Z)); CL(10:0/14:0/16:1(11Z)/20:1(13Z)); CL(10:0/14:0/16:1(11Z)/22:0); CL(10:0/14:0/16:1(11Z)/22:1(11Z)); CL(10:0/14:0/16:1(11Z)/22:1(9Z)); CL(10:0/14:0/16:1(11Z)/24:0); CL(10:0/14:0/16:1(11Z)/24:1(11Z)); CL(10:0/14:0/16:1(11Z)/24:1(9Z)); CL(10:0/14:0/16:1(11Z)/26:0); CL(10:0/14:0/16:1(11Z)/26:1(11Z)); CL(10:0/14:0/16:1(11Z)/26:1(9Z)); CL(10:0/14:0/16:1(11Z)/28:0); CL(10:0/14:0/16:1(11Z)/28:1(11Z)); CL(10:0/14:0/16:1(11Z)/28:1(9Z)); CL(10:0/14:0/16:1(11Z)/30:0); CL(10:0/14:0/16:1(9Z)/20:0); CL(10:0/14:0/16:1(9Z)/20:1(11Z)); CL(10:0/14:0/16:1(9Z)/20:1(13Z)); CL(10:0/14:0/16:1(9Z)/22:0); CL(10:0/14:0/16:1(9Z)/22:1(11Z)); CL(10:0/14:0/16:1(9Z)/22:1(9Z)); CL(10:0/14:0/16:1(9Z)/24:0); CL(10:0/14:0/16:1(9Z)/24:1(11Z)); CL(10:0/14:0/16:1(9Z)/24:1(9Z)); CL(10:0/14:0/16:1(9Z)/26:0); CL(10:0/14:0/16:1(9Z)/26:1(11Z)); CL(10:0/14:0/16:1(9Z)/26:1(9Z)); CL(10:0/14:0/16:1(9Z)/28:0); CL(10:0/14:0/16:1(9Z)/28:1(11Z)); CL(10:0/14:0/16:1(9Z)/28:1(9Z)); CL(10:0/14:0/16:1(9Z)/30:0); CL(10:0/14:0/18:0/18:0); CL(10:0/14:0/18:0/18:1(11Z)); CL(10:0/14:0/18:0/18:1(9Z)); CL(10:0/14:0/18:0/20:0); CL(10:0/14:0/18:0/20:1(11Z)); CL(10:0/14:0/18:0/20:1(13Z)); CL(10:0/14:0/18:0/22:0); CL(10:0/14:0/18:0/22:1(11Z)); CL(10:0/14:0/18:0/22:1(9Z)); CL(10:0/14:0/18:0/24:0); CL(10:0/14:0/18:0/24:1(11Z)); CL(10:0/14:0/18:0/24:1(9Z)); CL(10:0/14:0/18:0/26:0); CL(10:0/14:0/18:0/26:1(11Z)); CL(10:0/14:0/18:0/26:1(9Z)); CL(10:0/14:0/18:0/28:0); CL(10:0/14:0/18:0/28:1(11Z)); CL(10:0/14:0/18:0/28:1(9Z)); CL(10:0/14:0/18:0/30:0); CL(10:0/14:0/18:1(11Z)/18:1(11Z)); CL(10:0/14:0/18:1(11Z)/18:1(9Z)); CL(10:0/14:0/18:1(11Z)/20:0); CL(10:0/14:0/18:1(11Z)/20:1(11Z)); CL(10:0/14:0/18:1(11Z)/20:1(13Z)); CL(10:0/14:0/18:1(11Z)/22:0); CL(10:0/14:0/18:1(11Z)/22:1(11Z)); CL(10:0/14:0/18:1(11Z)/22:1(9Z)); CL(10:0/14:0/18:1(11Z)/24:0); CL(10:0/14:0/18:1(11Z)/24:1(11Z)); CL(10:0/14:0/18:1(11Z)/24:1(9Z)); CL(10:0/14:0/18:1(11Z)/26:0); CL(10:0/14:0/18:1(11Z)/26:1(11Z)); CL(10:0/14:0/18:1(11Z)/26:1(9Z)); CL(10:0/14:0/18:1(11Z)/28:0); CL(10:0/14:0/18:1(11Z)/28:1(11Z)); CL(10:0/14:0/18:1(11Z)/28:1(9Z)); CL(10:0/14:0/18:1(11Z)/30:0); CL(10:0/14:0/18:1(9Z)/18:1(11Z)); CL(10:0/14:0/18:1(9Z)/18:1(9Z)); CL(10:0/14:0/18:1(9Z)/20:0); CL(10:0/14:0/18:1(9Z)/20:1(11Z)); CL(10:0/14:0/18:1(9Z)/20:1(13Z)); CL(10:0/14:0/18:1(9Z)/22:0); CL(10:0/14:0/18:1(9Z)/22:1(11Z)); CL(10:0/14:0/18:1(9Z)/22:1(9Z)); CL(10:0/14:0/18:1(9Z)/24:0); CL(10:0/14:0/18:1(9Z)/24:1(11Z)); CL(10:0/14:0/18:1(9Z)/24:1(9Z)); CL(10:0/14:0/18:1(9Z)/26:0); CL(10:0/14:0/18:1(9Z)/26:1(11Z)); CL(10:0/14:0/18:1(9Z)/26:1(9Z)); CL(10:0/14:0/18:1(9Z)/28:0); CL(10:0/14:0/18:1(9Z)/28:1(11Z)); CL(10:0/14:0/18:1(9Z)/28:1(9Z)); CL(10:0/14:0/18:1(9Z)/30:0); CL(10:0/14:0/20:0/20:0); CL(10:0/14:0/20:0/20:1(11Z)); CL(10:0/14:0/20:0/20:1(13Z)); CL(10:0/14:0/20:0/22:0); CL(10:0/14:0/20:0/22:1(11Z)); CL(10:0/14:0/20:0/22:1(9Z)); CL(10:0/14:0/20:0/24:0); CL(10:0/14:0/20:0/24:1(11Z)); CL(10:0/14:0/20:0/24:1(9Z)); CL(10:0/14:0/20:0/26:0); CL(10:0/14:0/20:0/26:1(11Z)); CL(10:0/14:0/20:0/26:1(9Z)); CL(10:0/14:0/20:0/28:0); CL(10:0/14:0/20:0/28:1(11Z)); CL(10:0/14:0/20:0/28:1(9Z)); CL(10:0/14:0/20:1(11Z)/20:1(11Z)); CL(10:0/14:0/20:1(11Z)/20:1(13Z)); CL(10:0/14:0/20:1(11Z)/22:0); CL(10:0/14:0/20:1(11Z)/22:1(11Z)); CL(10:0/14:0/20:1(11Z)/22:1(9Z)); CL(10:0/14:0/20:1(11Z)/24:0); CL(10:0/14:0/20:1(11Z)/24:1(11Z)); CL(10:0/14:0/20:1(11Z)/24:1(9Z)); CL(10:0/14:0/20:1(11Z)/26:0); CL(10:0/14:0/20:1(11Z)/26:1(11Z)); CL(10:0/14:0/20:1(11Z)/26:1(9Z)); CL(10:0/14:0/20:1(11Z)/28:0); CL(10:0/14:0/20:1(11Z)/28:1(11Z)); CL(10:0/14:0/20:1(11Z)/28:1(9Z)); CL(10:0/14:0/20:1(13Z)/20:1(11Z)); CL(10:0/14:0/20:1(13Z)/20:1(13Z)); CL(10:0/14:0/20:1(13Z)/22:0); CL(10:0/14:0/20:1(13Z)/22:1(11Z)); CL(10:0/14:0/20:1(13Z)/22:1(9Z)); CL(10:0/14:0/20:1(13Z)/24:0); CL(10:0/14:0/20:1(13Z)/24:1(11Z)); CL(10:0/14:0/20:1(13Z)/24:1(9Z)); CL(10:0/14:0/20:1(13Z)/26:0); CL(10:0/14:0/20:1(13Z)/26:1(11Z)); CL(10:0/14:0/20:1(13Z)/26:1(9Z)); CL(10:0/14:0/20:1(13Z)/28:0); CL(10:0/14:0/20:1(13Z)/28:1(11Z)); CL(10:0/14:0/20:1(13Z)/28:1(9Z)); CL(10:0/14:0/22:0/22:0); CL(10:0/14:0/22:0/22:1(11Z)); CL(10:0/14:0/22:0/22:1(9Z)); CL(10:0/14:0/22:0/24:0); CL(10:0/14:0/22:0/24:1(11Z)); CL(10:0/14:0/22:0/24:1(9Z)); CL(10:0/14:0/22:0/26:0); CL(10:0/14:0/22:0/26:1(11Z)); CL(10:0/14:0/22:0/26:1(9Z)); CL(10:0/14:0/22:1(11Z)/22:1(11Z)); CL(10:0/14:0/22:1(11Z)/22:1(9Z)); CL(10:0/14:0/22:1(11Z)/24:0); CL(10:0/14:0/22:1(11Z)/24:1(11Z)); CL(10:0/14:0/22:1(11Z)/24:1(9Z)); CL(10:0/14:0/22:1(11Z)/26:0); CL(10:0/14:0/22:1(11Z)/26:1(11Z)); CL(10:0/14:0/22:1(11Z)/26:1(9Z)); CL(10:0/14:0/22:1(9Z)/22:1(11Z)); CL(10:0/14:0/22:1(9Z)/22:1(9Z)); CL(10:0/14:0/22:1(9Z)/24:0); CL(10:0/14:0/22:1(9Z)/24:1(11Z)); CL(10:0/14:0/22:1(9Z)/24:1(9Z)); CL(10:0/14:0/22:1(9Z)/26:0); CL(10:0/14:0/22:1(9Z)/26:1(11Z)); CL(10:0/14:0/22:1(9Z)/26:1(9Z)); CL(10:0/14:0/23:1(11Z)/23:1(11Z)); CL(10:0/14:0/23:1(11Z)/23:1(9Z)); CL(10:0/14:0/23:1(11Z)/25:0); CL(10:0/14:0/23:1(11Z)/25:1(11Z)); CL(10:0/14:0/23:1(11Z)/25:1(9Z)); CL(10:0/14:0/23:1(9Z)/23:1(11Z)); CL(10:0/14:0/23:1(9Z)/23:1(9Z)); CL(10:0/14:0/23:1(9Z)/25:0); CL(10:0/14:0/23:1(9Z)/25:1(11Z)); CL(10:0/14:0/23:1(9Z)/25:1(9Z)); CL(10:0/14:0/24:0/24:0); CL(10:0/14:0/24:1(11Z)/24:0); CL(10:0/14:0/24:1(11Z)/24:1(11Z)); CL(10:0/14:0/24:1(11Z)/24:1(9Z)); CL(10:0/14:0/24:1(9Z)/24:0); CL(10:0/14:0/24:1(9Z)/24:1(11Z)); CL(10:0/14:0/24:1(9Z)/24:1(9Z)); CL(10:0/14:1(11Z)/14:1(11Z)/22:0); CL(10:0/14:1(11Z)/14:1(11Z)/22:1(11Z)); CL(10:0/14:1(11Z)/14:1(11Z)/22:1(9Z)); CL(10:0/14:1(11Z)/14:1(11Z)/24:0); CL(10:0/14:1(11Z)/14:1(11Z)/24:1(11Z)); CL(10:0/14:1(11Z)/14:1(11Z)/24:1(9Z)); CL(10:0/14:1(11Z)/14:1(11Z)/26:0); CL(10:0/14:1(11Z)/14:1(11Z)/26:1(11Z)); CL(10:0/14:1(11Z)/14:1(11Z)/26:1(9Z)); CL(10:0/14:1(11Z)/14:1(11Z)/28:0); CL(10:0/14:1(11Z)/14:1(11Z)/28:1(11Z)); CL(10:0/14:1(11Z)/14:1(11Z)/28:1(9Z)); CL(10:0/14:1(11Z)/14:1(11Z)/30:0); CL(10:0/14:1(11Z)/14:1(9Z)/22:0); CL(10:0/14:1(11Z)/14:1(9Z)/22:1(11Z)); CL(10:0/14:1(11Z)/14:1(9Z)/22:1(9Z)); CL(10:0/14:1(11Z)/14:1(9Z)/24:0); CL(10:0/14:1(11Z)/14:1(9Z)/24:1(11Z)); CL(10:0/14:1(11Z)/14:1(9Z)/24:1(9Z)); CL(10:0/14:1(11Z)/14:1(9Z)/26:0); CL(10:0/14:1(11Z)/14:1(9Z)/26:1(11Z)); CL(10:0/14:1(11Z)/14:1(9Z)/26:1(9Z)); CL(10:0/14:1(11Z)/14:1(9Z)/28:0); CL(10:0/14:1(11Z)/14:1(9Z)/28:1(11Z)); CL(10:0/14:1(11Z)/14:1(9Z)/28:1(9Z)); CL(10:0/14:1(11Z)/14:1(9Z)/30:0); CL(10:0/14:1(11Z)/15:0/23:1(11Z)); CL(10:0/14:1(11Z)/15:0/23:1(9Z)); CL(10:0/14:1(11Z)/15:0/25:0); CL(10:0/14:1(11Z)/15:0/25:1(11Z)); CL(10:0/14:1(11Z)/15:0/25:1(9Z)); CL(10:0/14:1(11Z)/15:0/27:0); CL(10:0/14:1(11Z)/15:0/27:1(11Z)); CL(10:0/14:1(11Z)/15:0/27:1(9Z)); CL(10:0/14:1(11Z)/15:0/29:0); CL(10:0/14:1(11Z)/15:1(11Z)/23:1(11Z)); CL(10:0/14:1(11Z)/15:1(11Z)/23:1(9Z)); CL(10:0/14:1(11Z)/15:1(11Z)/25:0); CL(10:0/14:1(11Z)/15:1(11Z)/25:1(11Z)); CL(10:0/14:1(11Z)/15:1(11Z)/25:1(9Z)); CL(10:0/14:1(11Z)/15:1(11Z)/27:0); CL(10:0/14:1(11Z)/15:1(11Z)/27:1(11Z)); CL(10:0/14:1(11Z)/15:1(11Z)/27:1(9Z)); CL(10:0/14:1(11Z)/15:1(11Z)/29:0); CL(10:0/14:1(11Z)/15:1(9Z)/23:1(11Z)); CL(10:0/14:1(11Z)/15:1(9Z)/23:1(9Z)); CL(10:0/14:1(11Z)/15:1(9Z)/25:0); CL(10:0/14:1(11Z)/15:1(9Z)/25:1(11Z)); CL(10:0/14:1(11Z)/15:1(9Z)/25:1(9Z)); CL(10:0/14:1(11Z)/15:1(9Z)/27:0); CL(10:0/14:1(11Z)/15:1(9Z)/27:1(11Z)); CL(10:0/14:1(11Z)/15:1(9Z)/27:1(9Z)); CL(10:0/14:1(11Z)/15:1(9Z)/29:0); CL(10:0/14:1(11Z)/16:0/20:0); CL(10:0/14:1(11Z)/16:0/20:1(11Z)); CL(10:0/14:1(11Z)/16:0/20:1(13Z)); CL(10:0/14:1(11Z)/16:0/22:0); CL(10:0/14:1(11Z)/16:0/22:1(11Z)); CL(10:0/14:1(11Z)/16:0/22:1(9Z)); CL(10:0/14:1(11Z)/16:0/24:0); CL(10:0/14:1(11Z)/16:0/24:1(11Z)); CL(10:0/14:1(11Z)/16:0/24:1(9Z)); CL(10:0/14:1(11Z)/16:0/26:0); CL(10:0/14:1(11Z)/16:0/26:1(11Z)); CL(10:0/14:1(11Z)/16:0/26:1(9Z)); CL(10:0/14:1(11Z)/16:0/28:0); CL(10:0/14:1(11Z)/16:0/28:1(11Z)); CL(10:0/14:1(11Z)/16:0/28:1(9Z)); CL(10:0/14:1(11Z)/16:0/30:0); CL(10:0/14:1(11Z)/16:1(11Z)/20:0); CL(10:0/14:1(11Z)/16:1(11Z)/20:1(11Z)); CL(10:0/14:1(11Z)/16:1(11Z)/20:1(13Z)); CL(10:0/14:1(11Z)/16:1(11Z)/22:0); CL(10:0/14:1(11Z)/16:1(11Z)/22:1(11Z)); CL(10:0/14:1(11Z)/16:1(11Z)/22:1(9Z)); CL(10:0/14:1(11Z)/16:1(11Z)/24:0); CL(10:0/14:1(11Z)/16:1(11Z)/24:1(11Z)); CL(10:0/14:1(11Z)/16:1(11Z)/24:1(9Z)); CL(10:0/14:1(11Z)/16:1(11Z)/26:0); CL(10:0/14:1(11Z)/16:1(11Z)/26:1(11Z)); CL(10:0/14:1(11Z)/16:1(11Z)/26:1(9Z)); CL(10:0/14:1(11Z)/16:1(11Z)/28:0); CL(10:0/14:1(11Z)/16:1(11Z)/28:1(11Z)); CL(10:0/14:1(11Z)/16:1(11Z)/28:1(9Z)); CL(10:0/14:1(11Z)/16:1(11Z)/30:0); CL(10:0/14:1(11Z)/16:1(9Z)/20:0); CL(10:0/14:1(11Z)/16:1(9Z)/20:1(11Z)); CL(10:0/14:1(11Z)/16:1(9Z)/20:1(13Z)); CL(10:0/14:1(11Z)/16:1(9Z)/22:0); CL(10:0/14:1(11Z)/16:1(9Z)/22:1(11Z)); CL(10:0/14:1(11Z)/16:1(9Z)/22:1(9Z)); CL(10:0/14:1(11Z)/16:1(9Z)/24:0); CL(10:0/14:1(11Z)/16:1(9Z)/24:1(11Z)); CL(10:0/14:1(11Z)/16:1(9Z)/24:1(9Z)); CL(10:0/14:1(11Z)/16:1(9Z)/26:0); CL(10:0/14:1(11Z)/16:1(9Z)/26:1(11Z)); CL(10:0/14:1(11Z)/16:1(9Z)/26:1(9Z)); CL(10:0/14:1(11Z)/16:1(9Z)/28:0); CL(10:0/14:1(11Z)/16:1(9Z)/28:1(11Z)); CL(10:0/14:1(11Z)/16:1(9Z)/28:1(9Z)); CL(10:0/14:1(11Z)/16:1(9Z)/30:0); CL(10:0/14:1(11Z)/18:0/18:0); CL(10:0/14:1(11Z)/18:0/18:1(11Z)); CL(10:0/14:1(11Z)/18:0/18:1(9Z)); CL(10:0/14:1(11Z)/18:0/20:0); CL(10:0/14:1(11Z)/18:0/20:1(11Z)); CL(10:0/14:1(11Z)/18:0/20:1(13Z)); CL(10:0/14:1(11Z)/18:0/22:0); CL(10:0/14:1(11Z)/18:0/22:1(11Z)); CL(10:0/14:1(11Z)/18:0/22:1(9Z)); CL(10:0/14:1(11Z)/18:0/24:0); CL(10:0/14:1(11Z)/18:0/24:1(11Z)); CL(10:0/14:1(11Z)/18:0/24:1(9Z)); CL(10:0/14:1(11Z)/18:0/26:0); CL(10:0/14:1(11Z)/18:0/26:1(11Z)); CL(10:0/14:1(11Z)/18:0/26:1(9Z)); CL(10:0/14:1(11Z)/18:0/28:0); CL(10:0/14:1(11Z)/18:0/28:1(11Z)); CL(10:0/14:1(11Z)/18:0/28:1(9Z)); CL(10:0/14:1(11Z)/18:0/30:0); CL(10:0/14:1(11Z)/18:1(11Z)/18:1(11Z)); CL(10:0/14:1(11Z)/18:1(11Z)/18:1(9Z)); CL(10:0/14:1(11Z)/18:1(11Z)/20:0); CL(10:0/14:1(11Z)/18:1(11Z)/20:1(11Z)); CL(10:0/14:1(11Z)/18:1(11Z)/20:1(13Z)); CL(10:0/14:1(11Z)/18:1(11Z)/22:0); CL(10:0/14:1(11Z)/18:1(11Z)/22:1(11Z)); CL(10:0/14:1(11Z)/18:1(11Z)/22:1(9Z)); CL(10:0/14:1(11Z)/18:1(11Z)/24:0); CL(10:0/14:1(11Z)/18:1(11Z)/24:1(11Z)); CL(10:0/14:1(11Z)/18:1(11Z)/24:1(9Z)); CL(10:0/14:1(11Z)/18:1(11Z)/26:0); CL(10:0/14:1(11Z)/18:1(11Z)/26:1(11Z)); CL(10:0/14:1(11Z)/18:1(11Z)/26:1(9Z)); CL(10:0/14:1(11Z)/18:1(11Z)/28:0); CL(10:0/14:1(11Z)/18:1(11Z)/28:1(11Z)); CL(10:0/14:1(11Z)/18:1(11Z)/28:1(9Z)); CL(10:0/14:1(11Z)/18:1(11Z)/30:0); CL(10:0/14:1(11Z)/18:1(9Z)/18:1(11Z)); CL(10:0/14:1(11Z)/18:1(9Z)/18:1(9Z)); CL(10:0/14:1(11Z)/18:1(9Z)/20:0); CL(10:0/14:1(11Z)/18:1(9Z)/20:1(11Z)); CL(10:0/14:1(11Z)/18:1(9Z)/20:1(13Z)); CL(10:0/14:1(11Z)/18:1(9Z)/22:0); CL(10:0/14:1(11Z)/18:1(9Z)/22:1(11Z)); CL(10:0/14:1(11Z)/18:1(9Z)/22:1(9Z)); CL(10:0/14:1(11Z)/18:1(9Z)/24:0); CL(10:0/14:1(11Z)/18:1(9Z)/24:1(11Z)); CL(10:0/14:1(11Z)/18:1(9Z)/24:1(9Z)); CL(10:0/14:1(11Z)/18:1(9Z)/26:0); CL(10:0/14:1(11Z)/18:1(9Z)/26:1(11Z)); CL(10:0/14:1(11Z)/18:1(9Z)/26:1(9Z)); CL(10:0/14:1(11Z)/18:1(9Z)/28:0); CL(10:0/14:1(11Z)/18:1(9Z)/28:1(11Z)); CL(10:0/14:1(11Z)/18:1(9Z)/28:1(9Z)); CL(10:0/14:1(11Z)/18:1(9Z)/30:0); CL(10:0/14:1(11Z)/20:0/20:0); CL(10:0/14:1(11Z)/20:0/20:1(11Z)); CL(10:0/14:1(11Z)/20:0/20:1(13Z)); CL(10:0/14:1(11Z)/20:0/22:0); CL(10:0/14:1(11Z)/20:0/22:1(11Z)); CL(10:0/14:1(11Z)/20:0/22:1(9Z)); CL(10:0/14:1(11Z)/20:0/24:0); CL(10:0/14:1(11Z)/20:0/24:1(11Z)); CL(10:0/14:1(11Z)/20:0/24:1(9Z)); CL(10:0/14:1(11Z)/20:0/26:0); CL(10:0/14:1(11Z)/20:0/26:1(11Z)); CL(10:0/14:1(11Z)/20:0/26:1(9Z)); CL(10:0/14:1(11Z)/20:0/28:0); CL(10:0/14:1(11Z)/20:0/28:1(11Z)); CL(10:0/14:1(11Z)/20:0/28:1(9Z)); CL(10:0/14:1(11Z)/20:1(11Z)/20:1(11Z)); CL(10:0/14:1(11Z)/20:1(11Z)/20:1(13Z)); CL(10:0/14:1(11Z)/20:1(11Z)/22:0); CL(10:0/14:1(11Z)/20:1(11Z)/22:1(11Z)); CL(10:0/14:1(11Z)/20:1(11Z)/22:1(9Z)); CL(10:0/14:1(11Z)/20:1(11Z)/24:0); CL(10:0/14:1(11Z)/20:1(11Z)/24:1(11Z)); CL(10:0/14:1(11Z)/20:1(11Z)/24:1(9Z)); CL(10:0/14:1(11Z)/20:1(11Z)/26:0); CL(10:0/14:1(11Z)/20:1(11Z)/26:1(11Z)); CL(10:0/14:1(11Z)/20:1(11Z)/26:1(9Z)); CL(10:0/14:1(11Z)/20:1(11Z)/28:0); CL(10:0/14:1(11Z)/20:1(11Z)/28:1(11Z)); CL(10:0/14:1(11Z)/20:1(11Z)/28:1(9Z)); CL(10:0/14:1(11Z)/20:1(13Z)/20:1(11Z)); CL(10:0/14:1(11Z)/20:1(13Z)/20:1(13Z)); CL(10:0/14:1(11Z)/20:1(13Z)/22:0); CL(10:0/14:1(11Z)/20:1(13Z)/22:1(11Z)); CL(10:0/14:1(11Z)/20:1(13Z)/22:1(9Z)); CL(10:0/14:1(11Z)/20:1(13Z)/24:0); CL(10:0/14:1(11Z)/20:1(13Z)/24:1(11Z)); CL(10:0/14:1(11Z)/20:1(13Z)/24:1(9Z)); CL(10:0/14:1(11Z)/20:1(13Z)/26:0); CL(10:0/14:1(11Z)/20:1(13Z)/26:1(11Z)); CL(10:0/14:1(11Z)/20:1(13Z)/26:1(9Z)); CL(10:0/14:1(11Z)/20:1(13Z)/28:0); CL(10:0/14:1(11Z)/20:1(13Z)/28:1(11Z)); CL(10:0/14:1(11Z)/20:1(13Z)/28:1(9Z)); CL(10:0/14:1(11Z)/22:0/22:0); CL(10:0/14:1(11Z)/22:0/22:1(11Z)); CL(10:0/14:1(11Z)/22:0/22:1(9Z)); CL(10:0/14:1(11Z)/22:0/24:0); CL(10:0/14:1(11Z)/22:0/24:1(11Z)); CL(10:0/14:1(11Z)/22:0/24:1(9Z)); CL(10:0/14:1(11Z)/22:0/26:0); CL(10:0/14:1(11Z)/22:0/26:1(11Z)); CL(10:0/14:1(11Z)/22:0/26:1(9Z)); CL(10:0/14:1(11Z)/22:1(11Z)/22:1(11Z)); CL(10:0/14:1(11Z)/22:1(11Z)/22:1(9Z)); CL(10:0/14:1(11Z)/22:1(11Z)/24:0); CL(10:0/14:1(11Z)/22:1(11Z)/24:1(11Z)); CL(10:0/14:1(11Z)/22:1(11Z)/24:1(9Z)); CL(10:0/14:1(11Z)/22:1(11Z)/26:0); CL(10:0/14:1(11Z)/22:1(11Z)/26:1(11Z)); CL(10:0/14:1(11Z)/22:1(11Z)/26:1(9Z)); CL(10:0/14:1(11Z)/22:1(9Z)/22:1(11Z)); CL(10:0/14:1(11Z)/22:1(9Z)/22:1(9Z)); CL(10:0/14:1(11Z)/22:1(9Z)/24:0); CL(10:0/14:1(11Z)/22:1(9Z)/24:1(11Z)); CL(10:0/14:1(11Z)/22:1(9Z)/24:1(9Z)); CL(10:0/14:1(11Z)/22:1(9Z)/26:0); CL(10:0/14:1(11Z)/22:1(9Z)/26:1(11Z)); CL(10:0/14:1(11Z)/22:1(9Z)/26:1(9Z)); CL(10:0/14:1(11Z)/23:1(11Z)/23:1(11Z)); CL(10:0/14:1(11Z)/23:1(11Z)/23:1(9Z)); CL(10:0/14:1(11Z)/23:1(11Z)/25:0); CL(10:0/14:1(11Z)/23:1(11Z)/25:1(11Z)); CL(10:0/14:1(11Z)/23:1(11Z)/25:1(9Z)); CL(10:0/14:1(11Z)/23:1(9Z)/23:1(11Z)); CL(10:0/14:1(11Z)/23:1(9Z)/23:1(9Z)); CL(10:0/14:1(11Z)/23:1(9Z)/25:0); CL(10:0/14:1(11Z)/23:1(9Z)/25:1(11Z)); CL(10:0/14:1(11Z)/23:1(9Z)/25:1(9Z)); CL(10:0/14:1(11Z)/24:0/24:0); CL(10:0/14:1(11Z)/24:1(11Z)/24:0); CL(10:0/14:1(11Z)/24:1(11Z)/24:1(11Z)); CL(10:0/14:1(11Z)/24:1(11Z)/24:1(9Z)); CL(10:0/14:1(11Z)/24:1(9Z)/24:0); CL(10:0/14:1(11Z)/24:1(9Z)/24:1(11Z)); CL(10:0/14:1(11Z)/24:1(9Z)/24:1(9Z)); CL(10:0/14:1(9Z)/14:1(11Z)/22:0); CL(10:0/14:1(9Z)/14:1(11Z)/22:1(11Z)); CL(10:0/14:1(9Z)/14:1(11Z)/22:1(9Z)); CL(10:0/14:1(9Z)/14:1(11Z)/24:0); CL(10:0/14:1(9Z)/14:1(11Z)/24:1(11Z)); CL(10:0/14:1(9Z)/14:1(11Z)/24:1(9Z)); CL(10:0/14:1(9Z)/14:1(11Z)/26:0); CL(10:0/14:1(9Z)/14:1(11Z)/26:1(11Z)); CL(10:0/14:1(9Z)/14:1(11Z)/26:1(9Z)); CL(10:0/14:1(9Z)/14:1(11Z)/28:0); CL(10:0/14:1(9Z)/14:1(11Z)/28:1(11Z)); CL(10:0/14:1(9Z)/14:1(11Z)/28:1(9Z)); CL(10:0/14:1(9Z)/14:1(11Z)/30:0); CL(10:0/14:1(9Z)/14:1(9Z)/22:0); CL(10:0/14:1(9Z)/14:1(9Z)/22:1(11Z)); CL(10:0/14:1(9Z)/14:1(9Z)/22:1(9Z)); CL(10:0/14:1(9Z)/14:1(9Z)/24:0); CL(10:0/14:1(9Z)/14:1(9Z)/24:1(11Z)); CL(10:0/14:1(9Z)/14:1(9Z)/24:1(9Z)); CL(10:0/14:1(9Z)/14:1(9Z)/26:0); CL(10:0/14:1(9Z)/14:1(9Z)/26:1(11Z)); CL(10:0/14:1(9Z)/14:1(9Z)/26:1(9Z)); CL(10:0/14:1(9Z)/14:1(9Z)/28:0); CL(10:0/14:1(9Z)/14:1(9Z)/28:1(11Z)); CL(10:0/14:1(9Z)/14:1(9Z)/28:1(9Z)); CL(10:0/14:1(9Z)/14:1(9Z)/30:0); CL(10:0/14:1(9Z)/15:0/23:1(11Z)); CL(10:0/14:1(9Z)/15:0/23:1(9Z)); CL(10:0/14:1(9Z)/15:0/25:0); CL(10:0/14:1(9Z)/15:0/25:1(11Z)); CL(10:0/14:1(9Z)/15:0/25:1(9Z)); CL(10:0/14:1(9Z)/15:0/27:0); CL(10:0/14:1(9Z)/15:0/27:1(11Z)); CL(10:0/14:1(9Z)/15:0/27:1(9Z)); CL(10:0/14:1(9Z)/15:0/29:0); CL(10:0/14:1(9Z)/15:1(11Z)/23:1(11Z)); CL(10:0/14:1(9Z)/15:1(11Z)/23:1(9Z)); CL(10:0/14:1(9Z)/15:1(11Z)/25:0); CL(10:0/14:1(9Z)/15:1(11Z)/25:1(11Z)); CL(10:0/14:1(9Z)/15:1(11Z)/25:1(9Z)); CL(10:0/14:1(9Z)/15:1(11Z)/27:0); CL(10:0/14:1(9Z)/15:1(11Z)/27:1(11Z)); CL(10:0/14:1(9Z)/15:1(11Z)/27:1(9Z)); CL(10:0/14:1(9Z)/15:1(11Z)/29:0); CL(10:0/14:1(9Z)/15:1(9Z)/23:1(11Z)); CL(10:0/14:1(9Z)/15:1(9Z)/23:1(9Z)); CL(10:0/14:1(9Z)/15:1(9Z)/25:0); CL(10:0/14:1(9Z)/15:1(9Z)/25:1(11Z)); CL(10:0/14:1(9Z)/15:1(9Z)/25:1(9Z)); CL(10:0/14:1(9Z)/15:1(9Z)/27:0); CL(10:0/14:1(9Z)/15:1(9Z)/27:1(11Z)); CL(10:0/14:1(9Z)/15:1(9Z)/27:1(9Z)); CL(10:0/14:1(9Z)/15:1(9Z)/29:0); CL(10:0/14:1(9Z)/16:0/20:0); CL(10:0/14:1(9Z)/16:0/20:1(11Z)); CL(10:0/14:1(9Z)/16:0/20:1(13Z)); CL(10:0/14:1(9Z)/16:0/22:0); CL(10:0/14:1(9Z)/16:0/22:1(11Z)); CL(10:0/14:1(9Z)/16:0/22:1(9Z)); CL(10:0/14:1(9Z)/16:0/24:0); CL(10:0/14:1(9Z)/16:0/24:1(11Z)); CL(10:0/14:1(9Z)/16:0/24:1(9Z)); CL(10:0/14:1(9Z)/16:0/26:0); CL(10:0/14:1(9Z)/16:0/26:1(11Z)); CL(10:0/14:1(9Z)/16:0/26:1(9Z)); CL(10:0/14:1(9Z)/16:0/28:0); CL(10:0/14:1(9Z)/16:0/28:1(11Z)); CL(10:0/14:1(9Z)/16:0/28:1(9Z)); CL(10:0/14:1(9Z)/16:0/30:0); CL(10:0/14:1(9Z)/16:1(11Z)/20:0); CL(10:0/14:1(9Z)/16:1(11Z)/20:1(11Z)); CL(10:0/14:1(9Z)/16:1(11Z)/20:1(13Z)); CL(10:0/14:1(9Z)/16:1(11Z)/22:0); CL(10:0/14:1(9Z)/16:1(11Z)/22:1(11Z)); CL(10:0/14:1(9Z)/16:1(11Z)/22:1(9Z)); CL(10:0/14:1(9Z)/16:1(11Z)/24:0); CL(10:0/14:1(9Z)/16:1(11Z)/24:1(11Z)); CL(10:0/14:1(9Z)/16:1(11Z)/24:1(9Z)); CL(10:0/14:1(9Z)/16:1(11Z)/26:0); CL(10:0/14:1(9Z)/16:1(11Z)/26:1(11Z)); CL(10:0/14:1(9Z)/16:1(11Z)/26:1(9Z)); CL(10:0/14:1(9Z)/16:1(11Z)/28:0); CL(10:0/14:1(9Z)/16:1(11Z)/28:1(11Z)); CL(10:0/14:1(9Z)/16:1(11Z)/28:1(9Z)); CL(10:0/14:1(9Z)/16:1(11Z)/30:0); CL(10:0/14:1(9Z)/16:1(9Z)/20:0); CL(10:0/14:1(9Z)/16:1(9Z)/20:1(11Z)); CL(10:0/14:1(9Z)/16:1(9Z)/20:1(13Z)); CL(10:0/14:1(9Z)/16:1(9Z)/22:0); CL(10:0/14:1(9Z)/16:1(9Z)/22:1(11Z)); CL(10:0/14:1(9Z)/16:1(9Z)/22:1(9Z)); CL(10:0/14:1(9Z)/16:1(9Z)/24:0); CL(10:0/14:1(9Z)/16:1(9Z)/24:1(11Z)); CL(10:0/14:1(9Z)/16:1(9Z)/24:1(9Z)); CL(10:0/14:1(9Z)/16:1(9Z)/26:0); CL(10:0/14:1(9Z)/16:1(9Z)/26:1(11Z)); CL(10:0/14:1(9Z)/16:1(9Z)/26:1(9Z)); CL(10:0/14:1(9Z)/16:1(9Z)/28:0); CL(10:0/14:1(9Z)/16:1(9Z)/28:1(11Z)); CL(10:0/14:1(9Z)/16:1(9Z)/28:1(9Z)); CL(10:0/14:1(9Z)/16:1(9Z)/30:0); CL(10:0/14:1(9Z)/18:0/18:0); CL(10:0/14:1(9Z)/18:0/18:1(11Z)); CL(10:0/14:1(9Z)/18:0/18:1(9Z)); CL(10:0/14:1(9Z)/18:0/20:0); CL(10:0/14:1(9Z)/18:0/20:1(11Z)); CL(10:0/14:1(9Z)/18:0/20:1(13Z)); CL(10:0/14:1(9Z)/18:0/22:0); CL(10:0/14:1(9Z)/18:0/22:1(11Z)); CL(10:0/14:1(9Z)/18:0/22:1(9Z)); CL(10:0/14:1(9Z)/18:0/24:0); CL(10:0/14:1(9Z)/18:0/24:1(11Z)); CL(10:0/14:1(9Z)/18:0/24:1(9Z)); CL(10:0/14:1(9Z)/18:0/26:0); CL(10:0/14:1(9Z)/18:0/26:1(11Z)); CL(10:0/14:1(9Z)/18:0/26:1(9Z)); CL(10:0/14:1(9Z)/18:0/28:0); CL(10:0/14:1(9Z)/18:0/28:1(11Z)); CL(10:0/14:1(9Z)/18:0/28:1(9Z)); CL(10:0/14:1(9Z)/18:0/30:0); CL(10:0/14:1(9Z)/18:1(11Z)/18:1(11Z)); CL(10:0/14:1(9Z)/18:1(11Z)/18:1(9Z)); CL(10:0/14:1(9Z)/18:1(11Z)/20:0); CL(10:0/14:1(9Z)/18:1(11Z)/20:1(11Z)); CL(10:0/14:1(9Z)/18:1(11Z)/20:1(13Z)); CL(10:0/14:1(9Z)/18:1(11Z)/22:0); CL(10:0/14:1(9Z)/18:1(11Z)/22:1(11Z)); CL(10:0/14:1(9Z)/18:1(11Z)/22:1(9Z)); CL(10:0/14:1(9Z)/18:1(11Z)/24:0); CL(10:0/14:1(9Z)/18:1(11Z)/24:1(11Z)); CL(10:0/14:1(9Z)/18:1(11Z)/24:1(9Z)); CL(10:0/14:1(9Z)/18:1(11Z)/26:0); CL(10:0/14:1(9Z)/18:1(11Z)/26:1(11Z)); CL(10:0/14:1(9Z)/18:1(11Z)/26:1(9Z)); CL(10:0/14:1(9Z)/18:1(11Z)/28:0); CL(10:0/14:1(9Z)/18:1(11Z)/28:1(11Z)); CL(10:0/14:1(9Z)/18:1(11Z)/28:1(9Z)); CL(10:0/14:1(9Z)/18:1(11Z)/30:0); CL(10:0/14:1(9Z)/18:1(9Z)/18:1(11Z)); CL(10:0/14:1(9Z)/18:1(9Z)/18:1(9Z)); CL(10:0/14:1(9Z)/18:1(9Z)/20:0)